Histidine metabolism in Escherichia coli APEC O1
Subsystem of iAPECO1_1312, a genome-scale metabolic model of Escherichia coli APEC O1. It holds 1 reaction.

- H2O + Urocanate => 4-Imidazolone-5-propanoate in the cytosol. Urocanase (EC 4.2.1.49), no gene assigned. Closed in the default model.